Target: CRYGA
Organism: Homo sapiens
Identifier: P11844
Protein name: Gamma-crystallin A

Regulation collected from pathway and interaction resources:
1. HSF1 (Heat shock factor protein 1) induces transcription of CRYGA [ExTRI, NTNU.Curated, TRRUST, DoRothEA confidence D; PMID 19250318]

Intercellular roles and location: intracellular